Source: MetaCyc pathway diagram

Processes:
1. ala + NAD+ + H2O <=> H+ + pyruvate + ammonium + NADH
   catalysed by: alanine dehydrogenase; alanine dehydrogenase (inhibited by Cu2+, Hg2+); L-alanine dehydrogenase (inhibited by cibacron blue 3GA); Ald; Ald (inhibited by D-cysteine, Ag2+, Cu2+, sarcosine, Hg2+, Co2+, D-homocysteine, Zn2+, p-chloromercuribenzoate, D-ala)

Pathway name: L-alanine degradation IV

Identifier: PWY1-2
